Working Model
A Wnt-kinase network alters nuclear localization of TCF-1 in colon cancer. Rani Najdi, et al. Oncogene. 2009 Nov 26;28(47):4133-4146. PMC2787979, F8

Working Model. (a) In normal colon, dnTCF-1E is expressed in the nuclei of cells where it counteracts the actions of FL-TCF-4E and preserves a balance between the signals that promote growth and those that promote differentiation. (b) In colon cancer, export of dnTCF-1E protein predominates. Export is mediated by CRM1 in response to activated Ca2+/Calmodulin dependent Kinase II (CaMKII) and TAK-1-NLK kinases. Export requires Wnt ligand action, a soluble factor secreted in response to activated CaMKII since SFRP proteins and Dkk-1 can block the export pathway. CaMKII actions is also required downstream of the Wnt ligand, suggesting that the export pathway functions as an auto-activating loop. (c) FL-TCF-1B is expressed and dnTCF-1E is under-expressed to further skew the balance towards the growth-promoting signals in colon cancer.

Possible Homo sapiens genes, matched automatically to the figure's text: WNT7B, WNT8B, WNT7A, WNT6, WNT8A, WNT10A, WNT10B, WNT2, WNT5A, WNT3, WNT4, WNT5B, WNT3A, WNT11, WNT2B, CTNNB1, WNT1, WNT9B, DKK1, WNT16, WNT9A, CAMK2B
